Relations of Homo sapiens HNRNPA2B1 in Comparative Toxicogenomics Database, through Pathway Commons
This database curates links between chemicals and genes. Its gene-to-gene pairs are inferred by rule, often only because both genes are linked to the same chemical, so the cited papers may not show a direct effect.

HNRNPA2B1 has its expression controlled by ESR2 [PMID 20884965]; NAT10 [PMID 35877022]; NOG [PMID 27188386]; TGFB1 [PMID 20864298]; TP53 [PMID 15016801].
HNRNPA2B1 has its state changed by ATOX1 [PMID 15359738, 32278528]; ATP7A [PMID 11350187, 14985339, 15359738, 15467011, 15923132, 21336677 and 5 more]; ATP7B [PMID 15359738, 16549536, 24368744, 24522273, 32278528]; CLDN3 [PMID 15359738, 23053666]; CLDN4 [PMID 15359738, 23053666]; FLOT1 [PMID 22669515, 25895662]; FLOT2 [PMID 22669515, 25895662]; MTHFR [PMID 15359738, 24583748]; SCO1 [PMID 15359738, 21563821]; SCO2 [PMID 15359738, 21563821, 23345593]; SELENBP1 [PMID 15359738, 23720494]; SLC31A1 [PMID 15359738, 25594011, 32278528]; SLC31A2 [PMID 15359738, 24522273]; SMIM1 [PMID 15359738, 23720494].
HNRNPA2B1 is affected by 17beta-estradiol [PMID 16514628]; 2,3-dimethoxynaphthalene-1,4-dione [PMID 37788135]; 2-amino-14,16-dimethyloctadecan-3-ol [PMID 32044396]; 3',5'-cyclic UMP; 4-phenylbutyric acid [PMID 14583596]; 5-aza-2'-deoxycytidine [PMID 19294695, 23300844]; 5-fluorouracil; 9-cis-retinoic acid [PMID 28886987]; Aflatoxin B2 alpha [PMID 30157460]; Arsenic [PMID 35363433]; Arsenic Trioxide [PMID 25419056]; Bisphenol B [PMID 34186270]; Copper [PMID 20971185, 24690739]; FR900359 [PMID 37730182]; Resveratrol [PMID 23557933]; Vincristine [PMID 23649840]; afimoxifene [PMID 16514628]; aflatoxin B1 [PMID 27153756]; all-trans-retinoic acid [PMID 28886987]; aristolochic acid A [PMID 33212167]; arsenite(3-) [PMID 23974009]; artenimol; benzo[a]pyrene [PMID 18495319, 30157460]; benzo[a]pyrene diol epoxide I [PMID 20018196]; bisphenol A [PMID 25181051, 29275510, 30903817, 32156529, 33221593, 34186270].
HNRNPA2B1 is affected by bisphenol F [PMID 34186270]; butanal [PMID 26079696]; caffeine [PMID 35688186]; chloropicrin [PMID 26352163]; cisplatin [PMID 23300844, 27594783]; cobalt dichloride [PMID 19320972]; coumarin [PMID 35688186]; cyclosporin A [PMID 21163907, 25562108]; cylindrospermopsin [PMID 27494769]; diallyl trisulfide [PMID 16344271]; dibenzo[a,l]pyrene [PMID 18495319]; dicrotophos [PMID 28302478]; disulfiram [PMID 24690739]; diuron [PMID 25152437, 35967413]; dorsomorphin [PMID 27188386]; doxorubicin [PMID 29385562]; ethanol [PMID 20621659]; eurycomanone [PMID 21903368]; formaldehyde [PMID 20655997]; fulvestrant [PMID 16514628]; genistein [PMID 20884965]; graphite [PMID 22157353]; ivermectin [PMID 32959892]; lasalocid [PMID 37788135]; lead(0) [PMID 28903495].
HNRNPA2B1 is affected by methyl methanesulfonate [PMID 23649840]; methylmercury chloride [PMID 23179753, 28001369]; ouabain [PMID 17268060]; p-chloromercuribenzoic acid [PMID 26272509, 27188386]; paclitaxel [PMID 15000894]; paracetamol [PMID 21420995]; pentanal [PMID 26079696]; quercetin [PMID 17292933, 19207037, 35688186]; raloxifene hydrochloride [PMID 16514628]; ribonucleotide; silicon dioxide [PMID 25895662]; sunitinib [PMID 31533062]; thapsigargin [PMID 22378314]; trichostatin A [PMID 19294695]; triphenyltin analog [PMID 31634547]; tunicamycin [PMID 22378314]; urethane [PMID 28818685]; valproic acid [PMID 23179753, 25979313, 27188386, 29154799]; vanadyl sulfate [PMID 16330358].